Participants:
- sartorypyrone D: CHEBI:201384; formula C26H38O4, charge 0; SMILES C=C1CC[C@H](O)C(C)(C)[C@@H]1CC/C(C)=C/CC/C(C)=C/Cc1c(O)cc(C)oc1=O
- acetyl-CoA [acetyl-CoA(4−)]: CHEBI:57288; formula C23H34N7O17P3S, charge -4; SMILES CC(=O)SCCNC(=O)CCNC(=O)[C@H](O)C(C)(C)COP(=O)([O-])OP(=O)([O-])OC[C@H]1O[C@@H](n2cnc3c(N)ncnc32)[C@H](O)[C@@H]1OP(=O)([O-])[O-]
- sartorypyrone A: CHEBI:203993; formula C28H40O5, charge 0; SMILES C=C1CC[C@H](OC(C)=O)C(C)(C)[C@@H]1CC/C(C)=C/CC/C(C)=C/Cc1c(O)cc(C)oc1=O
- CoA [coenzyme A(4−)]: CHEBI:57287; formula C21H32N7O16P3S, charge -4; SMILES CC(C)(COP(=O)([O-])OP(=O)([O-])OC[C@H]1O[C@@H](n2cnc3c(N)ncnc32)[C@H](O)[C@@H]1OP(=O)([O-])[O-])[C@@H](O)C(=O)NCCC(=O)NCCS
Reaction SMILES (left to right): [H][C@@]1(CC/C(C)=C/CC/C(C)=C/CC2=C(O)C=C(C)OC2=O)C(=C)CC[C@H](O)C1(C)C.CC(=O)SCCNC(=O)CCNC(=O)[C@H](O)C(C)(C)COP(=O)([O-])OP(=O)([O-])OC[C@H]1O[C@@H](N2C=NC3=C2N=CN=C3N)[C@H](O)[C@@H]1OP(=O)([O-])[O-]>>C=C1CC[C@H](OC(C)=O)C(C)(C)[C@@H]1CC/C(C)=C/CC/C(C)=C/CC1=C(O)C=C(C)OC1=O.CC(C)(COP(=O)([O-])OP(=O)([O-])OC[C@H]1O[C@@H](N2C=NC3=C2N=CN=C3N)[C@H](O)[C@@H]1OP(=O)([O-])[O-])[C@@H](O)C(=O)NCCC(=O)NCCS
Status: approved, chemically balanced.

Enzymes curated in Swiss-Prot (1 proteins, 1 organisms):
- Aspergillus fumigatus (strain ATCC MYA-4609 / CBS 101355 / FGSC A1100 / Af293) (Neosartorya fumigata): spyB, Acetyltransferase spyB (Q4WBI0; physiological direction left-to-right; experimental; PMID:37860661)

Literature: PMID:37860661

These participants make up RHEA:80883: sartorypyrone D + acetyl-CoA = sartorypyrone A + CoA
